Organism: Homo sapiens
Source: CORUM
Cell line: human protein, expressed in E.coli
Purification: chromatography technology; western blot; x-ray crystallography
Reference: PMID 18453713

Subunits (2):
- APP (amyloid beta precursor protein): Amyloid-beta precursor protein
- APBB1 (amyloid beta precursor protein binding family B member 1): Amyloid beta precursor protein binding family B member 1

Complex: APBB1-APP(AICD) complex
The interaction of the AICD with the C-terminal phosphotyrosine-binding domain of Fe65 (Fe65-PTB2) regulates APP translocation, signalling and processing. During the proteolytic processing of APP, the AICD together with Fe65 are released from the membrane and translocate into the nucleus, where the complex is involved in the modulation of transcription and gene expression. AICD is a small APP intracellular domain.
Synonyms: APP(AICD)-Fe65-PTB2 complex
Functions: amyloid-beta binding; gene expression; import into nucleus; regulation of amyloid-beta formation
Disease: APP is involved in Alzheimer's disease.
Drugs: Aducanumab reduced brain amyloid-beta plaques in a time- and dose-dependent manner and a slowed decline in cognition in the high-dose treated group. It has been the first drug targeting the AD pathologic hallmark and has effectively reduced the clinical progression of the disease, however, was only effective in the mild or early stages of AD (PMID: 36775284). Lecanemab (Leqembi) did not slow cognitive decline in APOE4 carriers; rather, it enhanced the decline in study participants with 2 APOE4 genes (PMID: 37676096).
